Genome sequences of wild and domestic bactrian camels
Genome sequences of wild and domestic bactrian camels. . Nat Commun. 2012 Nov 13;3:1202. PMC3514880, F3

(a) The type II diabetes mellitus and insulin signalling pathway. The rapidly evolving genes in camels (shown in red) are identified in the pathway. Abbreviations, annotations and connexions are presented in accordance with KEGG standards: solid lines represent direct relationships among proteins (boxes) and metabolites (circular nodes), dashed lines represent indirect relationships, lines with arrowheads denote activation, and lines with the crossing mean inhibition. (b) The pathway of arachidonate synthesis and conversion. Arachidonate is synthesized from lecithin by PLA2G (EC: 3.1.1.4), and converted into 19(S)-hydroxyeicosatetraenoic acid (19(S)-HETE) by CYP2E and CYP2J (expansion in camel), or transformed into 20-hydroxyeicosatetraenoic acid (20-HETE) by CYP4A and CYP4F (contraction in camel). (c) The schematic diagram of IgH loci in the camel genome inferred from a complete V-D-J-C gene cluster in scaffold 355.1.

Automatic matches of the figure's words to Homo sapiens gene names (unchecked): CBL, FOXO1, INS, PDK1, PDK2, INSR, MTOR, GRB2
